MYB21 regulon
Arabidopsis thaliana, ATRM (Arabidopsis Transcriptional Regulatory Map)

Regulator gene: AT3G27810, myb domain protein 21

Activated targets (2):
- MYB108 (AT3G06490), myb domain protein 108: PMID 19091873
- AOX1A (AT3G22370), alternative oxidase 1A: PMID 11967090
